Sesquiterpenoid Biosynthesis

ModelSEED biochemistry holds 183 reactions in this class.

Broader classes: Terpenoid Biosynthesis; Secondary Metabolite Biosynthesis

Narrower classes: (3E)-4,8-dimethylnona-1,3,7-triene biosynthesis; Abscisic Acid Biosynthesis; Bergamotene Biosynthesis; juvenile hormone III biosynthesis; Sesquiterpene Lactone Biosynthesis

Pathways whose reactions all fall in this class (39):
- β-caryophyllene biosynthesis (3 reactions)
- β-cubebene biosynthesis (1 reactions)
- δ-guaiene biosynthesis (2 reactions)
- (3E)-4,8-dimethylnona-1,3,7-triene biosynthesis I (5 reactions)
- (3E)-4,8-dimethylnona-1,3,7-triene biosynthesis II (2 reactions)
- 3β-hydroxysesquiterpene lactone biosynthesis (3 reactions)
- abscisic acid biosynthesis (5 reactions)
- abscisic acid biosynthesis shunt (6 reactions)
- artemisinin biosynthesis (13 reactions)
- bergamotene biosynthesis I (1 reactions)
- bergamotene biosynthesis II (3 reactions)
- botrydial biosynthesis (2 reactions)
- calonectrin biosynthesis (10 reactions)
- capsidiol biosynthesis (9 reactions)
- cis-calamenene related sesquiterpenoids biosynthesis (2 reactions)
- costunolide biosynthesis (10 reactions)
- curcumene biosynthesis (3 reactions)
- deoxynivalenol biosynthesis (6 reactions)
- eudesmol biosynthesis (3 reactions)
- farnesene biosynthesis (3 reactions)
- geosmin biosynthesis (3 reactions)
- germacrene biosynthesis (5 reactions)
- gossypol biosynthesis (11 reactions)
- harzianum A and trichodermin biosynthesis (4 reactions)
- juvenile hormone III biosynthesis I (7 reactions)
- juvenile hormone III biosynthesis II (6 reactions)
- neoxanthin biosynthesis (2 reactions)
- nivalenol biosynthesis (7 reactions)
- oleoresin sesquiterpene volatiles biosynthesis (7 reactions)
- patchoulol biosynthesis (5 reactions)
- santalene biosynthesis I (2 reactions)
- santalene biosynthesis II (4 reactions)
- selinene biosynthesis (2 reactions)
- sesquiterpenoid phytoalexins biosynthesis (13 reactions)
- superpathway of trichothecene biosynthesis (32 reactions)
- T-2 toxin biosynthesis (5 reactions)
- valencene and 7-epi-α-selinene biosynthesis (2 reactions)
- zealexin biosynthesis (12 reactions)
- zerumbone biosynthesis (4 reactions)